poly(3-hydroxyalkanoic acid) depolymerase (phaD, PA5057); also called phaB

Organism: Pseudomonas aeruginosa PAO1
Location: Cytoplasmic Membrane
General function: carbon utilization, cellular catabolic process